References for The LncRNA-encoded Pentameric Peptide Channel (LPPC) Family (TC 1.A.123)
============================================================

Cao, Y., R. Yang, I. Lee, W. Zhang, J. Sun, X. Meng, and W. Wang. (2021). Prediction of LncRNA-encoded small peptides in glioma and oligomer channel functional analysis using in silico approaches. PLoS One 16: e0248634.